NN-Dimethyl-Ornithine-Lipid (cpd36575) in ModelSEED biochemistry

formula C13H22N2O5R2, charge 0; SMILES *CC(=O)O[C@H](C*)CC(=O)N[C@@H](CCC[NH+](C)C)C(=O)[O-]

Synonyms: an N,N-dimethylornithine lipid

MetaCyc NN-Dimethyl-Ornithine-Lipid

Formed in:
- S-Adenosyl-L-methionine + N-Methyl-Ornithine-Lipid <=> S-Adenosyl-homocysteine + H+ + NN-Dimethyl-Ornithine-Lipid (rxn42736)
Consumed in:
- S-Adenosyl-L-methionine + NN-Dimethyl-Ornithine-Lipid <=> S-Adenosyl-homocysteine + H+ + NNN-Trimethyl-Ornithine-Lipid (rxn48552)